EC 1.1.2.3, L-lactate dehydrogenase (cytochrome) (SABIO-RK enzyme)
Other names: (S)-lactate:ferricytochrome-c 2-oxidoreductase; lactic acid dehydrogenase; cytochrome b2 (flavin-free derivative of flavocytochrome b2); flavocytochrome b2; L-lactate cytochrome c reductase; L(+)-lactate:cytochrome c oxidoreductase; dehydrogenase, lactate (cytochrome); L-lactate cytochrome c oxidoreductase; lactate dehydrogenase (cytochrome); lactic cytochrome c reductase
Class: Oxidoreductases > Acting on the CH-OH group of donors > With a cytochrome as acceptor

Reactions measured:
- L-Lactate + 2 Ferricytochrome c <-> Pyruvate + 2 Ferrocytochrome c
- L-Lactate + 2 Hexacyanoferrate(III) <-> Pyruvate + 2 Hexacyanoferrate(II)
- 2 Hexacyanoferrate(III) + Dopaxanthinquinone <-> Phenylpyruvate + 2 Hexacyanoferrate(II)
- 2 Hexacyanoferrate(III) + L-Phenyllactate <-> Phenylpyruvate + 2 Hexacyanoferrate(II)